Pathway figure: Synthesis of isoprenoid compound by nonmevalonate pathway: a flow chart; (b) chemical reactions involved in biosynthesis of isoprenoid via nonmevalonate pathway
Paper: Exploring Drug Targets in Isoprenoid Biosynthetic Pathway for Plasmodium falciparum. Tabish Qidwai, et al. Biochem Res Int. 2014;2014:657189. PMC4017727, F2

Caption: (a) Synthesis of isoprenoid compound by nonmevalonate pathway: a flow chart; (b) chemical reactions involved in biosynthesis of isoprenoid via nonmevalonate pathway.
